Organism: Homo sapiens
Source: DisGeNet, disease

Members (19):
1. BDP1, CABP2, CLIC5, COL11A2, DCDC2, DMXL2, EPS8, GIPC3, GJB2, GRXCR2, HGF, OTOF, OTOG, PDZD7, PTPRQ, RIPOR2, ROR1, S1PR2, TMEM132E

Category: DEAFNESS, AUTOSOMAL RECESSIVE (disorder)